Reaction: Pyridoxamine phosphate + 3,5-Dihydroxyphenylglyoxylate <-> Pyridoxal phosphate + 3,5-Dihydroxy-phenylglycine (SABIO-RK)
Pathways: Biosynthesis of secondary metabolites; Biosynthesis of vancomycin group antibiotics
KEGG Reaction: R06634